Relations between molecules in a Homo sapiens pathway from PathBank.
These relations were computed from reaction records, so a cited paper may support only one of the underlying steps.

ABAT catalyses a step that precedes the step catalysed by ALDH6A1 [PMID 1527093, 6418146, 10947204, 11238307, 15304357].
ALDH2 catalyses a step that precedes the step catalysed by ABAT [PMID 15304357].
Each of CNDP1, GAD1 catalyses a step that precedes the step catalysed by UPB1.
DPYD catalyses a step that precedes the step catalysed by DPYS [PMID 1512248, 8083224, 8221682, 8973361, 9718352, 14705962].
DPYS catalyses a step that precedes the step catalysed by DPYD; UPB1 [PMID 9718352, 10989446, 11508704, 15385443].
UPB1 catalyses a step that precedes the step catalysed by ABAT [PMID 11238307, 11508704]; DPYS.
Each of Coenzyme A, NAD(+), 3-oxopropanoic acid is consumed under control of ALDH6A1.
Each of water, anserine is consumed under control of CNDP1.
trimethylenediamine is consumed under control of AOC3.
carnosine is consumed under control of CNDP1 [PMID 4026801].
5,6-dihydrouracil is consumed under control of DPYD [PMID 1512248, 8221682]; DPYS [PMID 8973361, 9718352].
ammonia is consumed under control of UPB1.
beta-alanine is consumed under control of ABAT [PMID 15304357]; UPB1.
L-aspartic acid is consumed under control of GAD1.
uracil is consumed under control of DPYD [PMID 1512248, 8083224, 8221682, 14705962].
3-aminopropanal is consumed under control of ALDH2.
N-carbamoyl-beta-alanine is consumed under control of DPYS, UPB1.
2-oxoglutaric acid is consumed under control of ABAT.
Each of Coenzyme A, NAD(+), 3-oxopropanoic acid is used to produce NADH, acetyl-CoA, carbon dioxide.
water is used to produce L-histidine, beta-alanine.
trimethylenediamine is used to produce 3-aminopropanal, ammonia, hydrogen peroxide.
carnosine is used to produce L-histidine, beta-alanine [PMID 4026801].
5,6-dihydrouracil is used to produce uracil [PMID 1260500, 1512248, 8221682]; N-carbamoyl-beta-alanine.
ammonia is used to produce N-carbamoyl-beta-alanine.
beta-alanine is used to produce 3-oxopropanoic acid, L-glutamic acid, N-carbamoyl-beta-alanine.
L-aspartic acid is used to produce beta-alanine.
uracil is used to produce 5,6-dihydrouracil [PMID 1260500, 1512248, 8083224, 8221682].
3-aminopropanal is used to produce beta-alanine [PMID 12586697].
N-carbamoyl-beta-alanine is used to produce 5,6-dihydrouracil, ammonia, beta-alanine.
anserine is used to produce N(pros)-methyl-L-histidine, beta-alanine.
2-oxoglutaric acid is used to produce 3-oxopropanoic acid, L-glutamic acid.
ABAT controls production of 3-oxopropanoic acid, L-glutamic acid.
Each of ALDH2, GAD1 controls production of beta-alanine.
ALDH6A1 controls production of NADH, acetyl-CoA, carbon dioxide.
AOC3 controls production of ammonia [PMID 9653080, 16081681, 17400359, 19588076]; hydrogen peroxide [PMID 2051998, 3111885, 4156831, 7040832, 8255365, 8920635 and 19 more]; 3-aminopropanal [PMID 8920635, 9653080, 15035803].
CNDP1 controls production of L-histidine, beta-alanine [PMID 4026801]; N(pros)-methyl-L-histidine.
DPYD controls production of 5,6-dihydrouracil [PMID 1512248, 8083224, 8221682, 14705962]; uracil [PMID 1512248, 8221682].
DPYS controls production of 5,6-dihydrouracil, N-carbamoyl-beta-alanine.
UPB1 controls production of N-carbamoyl-beta-alanine, ammonia, beta-alanine.
Coenzyme A reacts with 3-oxopropanoic acid, NAD(+).
water reacts with carnosine.
NAD(+) reacts with 3-oxopropanoic acid.
ammonia reacts with beta-alanine, carbon dioxide.
carbon dioxide reacts with beta-alanine.
beta-alanine reacts with 2-oxoglutaric acid.

Genes (9): ABAT, ALDH2, ALDH6A1, AOC3, CNDP1, DPYD, DPYS, GAD1, UPB1
Small molecules (22): 2-oxoglutaric acid; 3-aminopropanal; 3-oxopropanoic acid; 5,6-dihydrouracil; Coenzyme A; L-aspartic acid; L-glutamic acid; L-histidine; N(pros)-methyl-L-histidine; N-carbamoyl-beta-alanine; NAD(+); NADH; acetyl-CoA; ammonia; anserine; beta-alanine; carbon dioxide; carnosine; hydrogen peroxide; trimethylenediamine; uracil; water

Pathway: beta-Alanine Metabolism